Automatic matches of the figure's words to Homo sapiens gene names (unchecked): KY, SNCA, TH, LRRK2, CASP3, CASP9, HTRA2

Caption: KEGG “Parkinson’s disease” pathway relevant to NRF1 target genes. Entrez Gene IDs of 2,470 NRF1 target genes were imported into the Functional Annotation tool of DAVID. It extracted the KEGG “Parkinson’s disease” pathway (hsa04110) as the eighth rank significant pathway as listed in . NRF1 target genes are highlighted by orange.
Paper: Pathway Analysis of ChIP-Seq-Based NRF1 Target Genes Suggests a Logical Hypothesis of their Involvement in the Pathogenesis of Neurodegenerative Diseases. Jun-ichi Satoh, et al. Gene Regul Syst Bio. 2013;7:139-152. PMC3825669, F4
Pathway figure: KEGG “Parkinson’s disease” pathway relevant to NRF1 target genes
